regulation of apoptotic process enabled by thoc1 (D. rerio)
Organism: Danio rerio
Type: Gene Ontology causal activity model

Activities:
1. activity of thoc1 [PMID 32776944]
   is causally upstream of or within regulation of apoptotic process [PMID 32776944]
Other statements:
- molecular_function
- regulation of apoptotic process
- thoc1

Gene products: thoc1